L-lysine biosynthesis via DAP pathway in Polaromonas naphthalenivorans (strain CJ2)

Class: Amino-acid biosynthesis

Sub-pathway: LL-2,6-diaminopimelate from (S)-tetrahydrodipicolinate (succinylase route)
Step 3 of 3: Succinyl-diaminopimelate desuccinylase, gene dapE (Pnap_1810), UniProt A1VN92, EC 3.5.1.18
  N-succinyl-(2S,6S)-2,6-diaminopimelate + H2O = (2S,6S)-2,6-diaminopimelate + succinate [RHEA:22608]
  Cofactors: Zn(2+), Co(2+)
  Evidence for the pathway: by sequence model
